Organism: Escherichia coli
Category: Metabolite Pathway / Metabolic

Description:
Escherichia coli can utilize D-xylose as the sole source of carbon and energy for the cell. A low-affinity proton motive force or a high-affinity ATP-driven (ABC) transport system brings unphosphorylated D-xylose into the cell. Following entry, D-xylose is converted to D-xylulose by an isomerase and then converted to the pentose phosphate pathway intermediate, D-xylulose 5-phosphate via a kinase. D-xylulose 5-phosphate can then enter pathways of metabolism to meet the cells needs.

Reactions and transport:
1. Transport: β-D-xylopyranose [Periplasmic Space] + Hydrogen Ion [Periplasmic Space] => Hydrogen Ion [Cytosol] + β-D-xylopyranose [Cytosol]; transporter: D-xylose-proton symporter (xylE)
2. β-D-xylopyranose <=> D-Xylulose; catalysed by xylose isomerase (xylA); EC 5.3.1.5
3. D-Xylulose + Adenosine triphosphate => Xylulose 5-phosphate + Adenosine diphosphate + Hydrogen Ion; catalysed by xylulokinase (xylB); EC 2.7.1.17

Linked pathways:
Pentose Phosphate (SMP0121065) via Xylulose 5-phosphate

Proteins:
Xylulose kinase (xylB, P09099); D-xylose-proton symporter (xylE, P0AGF4); Xylose isomerase (xylA, P00944)

Metabolites:
Adenosine diphosphate; Adenosine triphosphate; D-Xylulose; Hydrogen Ion; Xylulose 5-phosphate; β-D-xylopyranose

References:
PMID 2405386, PMID 6327696, PMID 6320721, PMID 6325179, PMID 8041620, PMID 9278503, PMID 2820984, PMID 3543693, PMID 8265357

Pathway: Xylose Degradation I (SMP0002117, PW002105)